Gibberellin A12 <=> Gibberellin A14
KEGG reaction R06333

[Equation]
Gibberellin A12 <=> Gibberellin A14

[Compounds]
Gibberellin A12 (C11857, C20H28O4)
Gibberellin A14 (C11858, C20H28O5)

[Substrate-product pairs]
Gibberellin A12 / Gibberellin A14 (RC01218)

[Pathways]
Diterpenoid biosynthesis (map00904)
Biosynthesis of secondary metabolites (map01110)

[Comment]
GA 3-oxidase(2-oxoglutarate dependent dioxygenase),GA3ox
